Curated chemical-gene interactions, Comparative Toxicogenomics Database
Organism: Gallus gallus

The compound results in increased reduction of protein:
- LYZ (PMID 18524619)

Compound: tris(2-carboxyethyl)phosphine (MeSH C080938)
